EC 3.1.1.49: sinapine esterase (BRENDA)
Reaction: Sinapoylcholine + H2O = sinapate + choline
Class: Hydrolases > Acting on ester bonds > Carboxylic-ester hydrolases
Synonyms: esterase, sinapine, aromatic choline esterase, BnSCE3, BnLIP2, BnSCE3/BnLIP2, sinapoylcholine(sinapine) esterase, SCE, sinapine esterase
KEGG pathways: Biosynthesis of secondary metabolites; Phenylpropanoid biosynthesis
MetaCyc pathways: sinapate ester biosynthesis

Protein:
- Sinapis alba, Barbarea intermedia, Brassica nigra, Brassica rapa subsp. oleifera, Brassica napus [Strack 1980, Larsen 1988, Clauss 2011, Milkowski 2010]
- cv. Gulliver, cv. Line; Brassica napus [Larsen 1988]
- poor activity; Camelina sativa [Strack 1980]
- red radish; Raphanus sativus [Nurmann 1979, Strack 1980]
- var. capitata; Brassica oleracea [Strack 1980]
- At1g28640 (P0C8Z7), At1g28670 (Q38894), At1g28650 (Q3E7I6), At1g28660 (Q9FPE4) (At1g28640 (P0C8Z7): gene At1g28640; At1g28670 (Q38894): gene At1g28670; At1g28650 (Q3E7I6): gene At1g28650; At1g28660 (Q9FPE4): At1g28660); Arabidopsis thaliana [Milkowski 2010]
- Q3ZFI4; Brassica napus [Clauss 2008]

Natural substrates and products:
- BnSCE3 reveals a broad substrate specificity toward phenolic choline esters, even accepting phosphatidylcholine, pointing to a phospholipase A-like activity; Brassica napus [Milkowski 2010]
- O-sinapoylcholine + H2O -> choline + sinapate (i.e. sinapine); Brassica napus, Arabidopsis thaliana [Clauss 2011, Milkowski 2010]
- sinapoylcholine + H2O -> sinapic acid + choline (role for the GDSL lipase-like BnSCE3/BnLIP2 as a sinapine esterase, catalyzing hydrolysis of sinapine during seed germination, leading, via 1-O-sinapoyl-beta-glucose, to sinapoyl-L-malate in the seedlings); Brassica napus [Clauss 2008]

Substrates and products:
- 3-phenylpropionylcholine + H2O -> 3-phenylpropionate + choline; Brassica napus [Clauss 2008]
- 4-coumaroylcholine + H2O -> coumaric acid + choline (20% of activity with sinapoylcholine); Brassica napus [Clauss 2008]
- benzoylcholine + H2O -> benzoate + choline (18% of activity with sinapoylcholine); Brassica napus [Clauss 2008]
- caffeoylcholine -> caffeic acid + choline; Raphanus sativus [Strack 1980]
- caffeoylcholine -> caffeic acid + choline (25% of activity with sinapoylcholine); Brassica napus [Clauss 2008]
- cinnamoylcholine + H2O -> cinnamic acid + choline; Raphanus sativus [Strack 1980]
- cinnamoylcholine + H2O -> cinnamic acid + choline (51% of activity with sinapoylcholine); Brassica napus [Clauss 2008]
- feruloylcholine + H2O -> ferulic acid + choline; Raphanus sativus [Strack 1980]
- feruloylcholine + H2O -> ferulic acid + choline (37% of activity with sinapoylcholine); Brassica napus [Clauss 2008]
- isoferuloylcholine + H2O -> isoferulic acid + choline; Brassica napus, Brassica rapa subsp. oleifera, Sinapis alba, Brassica nigra, Barbarea intermedia [Larsen 1988]
- p-coumaroylcholine -> p-coumaric acid + choline; Raphanus sativus, Sinapis alba, Brassica napus, Brassica rapa subsp. oleifera, Brassica nigra, Barbarea intermedia [Strack 1980, Larsen 1988]
- sinapoylcholine + H2O -> sinapic acid + choline; Raphanus sativus, Brassica oleracea, Sinapis alba, Camelina sativa, Brassica napus, Brassica rapa subsp. oleifera, Brassica nigra, Barbarea intermedia [Nurmann 1979, Strack 1980, Larsen 1988, Clauss 2008]

Activators (+):
- Acetylcholine (stimulation); Raphanus sativus [Nurmann 1979]

Inhibitors (-):
- choline chloride (100 mM 60% inhibition); Raphanus sativus [Nurmann 1979]
- diethyl p-nitrophenylphosphate; Raphanus sativus [Nurmann 1979]
- diisopropyl fluorophosphate; Raphanus sativus [Nurmann 1979]
- Phenylmethylsulfonylfluoride (50% inhibition at about 8 mM PMSF); Brassica napus [Clauss 2008]
- physostigmine (i.e. eserine); Raphanus sativus [Nurmann 1979]

KM:
- 0.00066 mM for p-Coumaroylcholine; Sinapis alba [Larsen 1988]
- 0.0011 mM for isoferuloylcholine; Brassica nigra [Larsen 1988]
- 0.0026 mM for Sinapoylcholine (30°C, pH 8.5); Brassica napus [Clauss 2008]
- 0.0031 mM for p-Coumaroylcholine; Barbarea intermedia [Larsen 1988]
- 0.0032 mM for isoferuloylcholine; Sinapis alba [Larsen 1988]
- 0.0037 mM for p-Coumaroylcholine (cv. Line); Brassica napus [Larsen 1988]
- 0.0039 mM for isoferuloylcholine (cv. Gulliver); Brassica napus [Larsen 1988]
- 0.0039 mM for p-Coumaroylcholine (cv. Gulliver); Brassica napus [Larsen 1988]
- 0.004 mM for Sinapoylcholine; Sinapis alba [Larsen 1988]
- 0.0043 mM for p-Coumaroylcholine; Brassica nigra [Larsen 1988]
- 0.0058 mM for isoferuloylcholine; Brassica rapa subsp. oleifera [Larsen 1988]
- 0.006 mM for Sinapoylcholine; Brassica nigra [Larsen 1988]
- 0.0082 mM for p-Coumaroylcholine; Brassica rapa subsp. oleifera [Larsen 1988]
- 0.0104 mM for Sinapoylcholine (cv. Line); Brassica napus [Larsen 1988]
- 0.011 mM for Cinnamoylcholine (30°C, pH 8.5); Brassica napus [Clauss 2008]
- 0.0115 mM for Sinapoylcholine (cv. Gulliver); Brassica napus [Larsen 1988]
- 0.0146 mM for Sinapoylcholine; Brassica rapa subsp. oleifera [Larsen 1988]
- 0.017 mM for feruloylcholine; Raphanus sativus [Strack 1980]
- 0.017 mM for p-Coumaroylcholine; Raphanus sativus [Strack 1980]
- 0.0195 mM for Sinapoylcholine; Raphanus sativus [Nurmann 1979]
- 0.022 mM for Sinapoylcholine; Raphanus sativus [Strack 1980]
- 0.0233 mM for isoferuloylcholine; Barbarea intermedia [Larsen 1988]
- 0.0239 mM for Sinapoylcholine; Barbarea intermedia [Larsen 1988]
- 0.032 mM for Cinnamoylcholine; Raphanus sativus [Strack 1980]
- 0.038 mM for Caffeoylcholine; Raphanus sativus [Strack 1980]
- 0.101 mM for 3-phenylpropionylcholine (30°C, pH 8.5); Brassica napus [Clauss 2008]

Specific activity:
- 8.3 µmol/min/mg; Brassica napus [Clauss 2008]

Function:
- SCE activity in seedlings of Brassica napus is mediated by a GDSL lipase-like enzyme designated as BnSCE3, one of three detected SCE isoforms; Brassica napus [Milkowski 2010]
- profiling of secondary metabolites and comparison in wild-type and transgenic seeds, overview; Brassica napus [Clauss 2011]
- evolution (BnSCE3 is classifed as a member of the SGNH hydrolase subfamily of GDSL-lipases which cleave ester bonds in a wide array of lipids. Sinapine esterase BnSCE3 kept the catalytic mechanism of the hydrolytic ancestor but experienced a change in substrate specificity); Brassica napus [Milkowski 2010]
- evolution (sinapine esterase is classifed as a member of the SGNH hydrolase subfamily of GDSL-lipases which cleave ester bonds in a wide array of lipids); Arabidopsis thaliana [Milkowski 2010]
- metabolism (1-O-sinapoylglucose, produced by UDP-glucose:sinapate glucosyltransferase during seed development, is converted to sinapine by sinapoylglucose:choline sinapoyltransferase and hydrolyzed by sinapoylcholine (sinapine) esterase in germinating seeds. The released sinapate feeds via sinapoylglucose into the biosynthesis of sinapoylmalate in the seedlings catalyzed by sinapoylglucose:L-malate sinapoyltransferase. Pathway of sinapate ester biosynthesis, overview); Brassica napus, Arabidopsis thaliana [Milkowski 2010]
- metabolism (a portion of choline enters the phospholipid metabolism, and sinapate is routed via 1-O-sinapoyl-beta-D-glucose into sinapoylmalate); Brassica napus [Clauss 2011]
- physiological function (during early stages of seedling development, a sinapine esterase BnSCE3 hydrolyzes sinapine, releasing choline and sinapate, metabolic changes in developing seedlings of wild-type and enzyme overexpressing plants, overview); Brassica napus [Clauss 2011]
- physiological function (sinapoylmalate is involved in protecting the leaves against the deleterious effects of UV-B radiation. Sinapine might function as storage vehicle for ready supply of choline for phosphatidylcholine biosynthesis in young seedlings); Arabidopsis thaliana [Milkowski 2010]
- physiological function (sinapoylmalate is involved in protecting the leaves against the deleterious effects of UV-B radiation. Sinapine might function as storage vehicle for ready supply of choline for phosphatidylcholine biosynthesis in young seedlings. Antinutritive character of sinapine and related sinapate esters); Brassica napus [Milkowski 2010]

Source tissue:
- seed; Raphanus sativus, Brassica napus [Nurmann 1979, Strack 1980, Clauss 2011]
- seed (germinating); Brassica napus, Arabidopsis thaliana [Milkowski 2010]
- seedling; Raphanus sativus, Brassica napus, Brassica rapa subsp. oleifera, Sinapis alba, Brassica nigra, Barbarea intermedia [Nurmann 1979, Larsen 1988, Clauss 2008]

Variants:
- sinapine levels of transgenic seeds are less than 5% of wild-type levels, whereas choline levels are increased. Weight, size, and water content of transgenic seeds are significantly higher than those of wild-type seeds, phenotype, overveiw; Brassica napus [Clauss 2011]

Subunits:
- monomer (1 * 44000, SDS-PAGE); Brassica napus [Clauss 2008]

Molecular weight:
- 40000 Da (gel filtration); Sinapis alba [Larsen 1988]
- 44000 Da (1 * 44000, SDS-PAGE); Brassica napus [Clauss 2008]
- 47000 Da (gel filtration); Brassica napus [Clauss 2008]

pH optimum:
- 8.5; Raphanus sativus [Nurmann 1979]

pH range:
- 5.5-10 (less than 50% of maximal activity above and below); Raphanus sativus [Nurmann 1979]

Temperature optimum:
- 35 °C; Raphanus sativus [Nurmann 1979]

Temperature range:
- 24-40 °C (less than 50% of maximal activity above and below); Raphanus sativus [Nurmann 1979]

Storage:
- -20°C, tricine buffer, several weeks; Raphanus sativus [Nurmann 1979]

Cloning:
- expressed in Nicotiana benthamiana leaves; Brassica napus [Clauss 2008]
- expression of BnSCE3 under the control of a seed-specific promoter in seeds; Brassica napus [Clauss 2011]
- functional expression of Brassica napus BnSCE3 in Arabidopsis thaliana developing seeds resulting in a dramatic decrease in the sinapine content; Brassica napus [Milkowski 2010]
- gene At1g28640, the BnSCE3 homologue is tagged on chromosome I; Arabidopsis thaliana [Milkowski 2010]
- gene At1g28650, the BnSCE3 homologue is tagged on chromosome I; Arabidopsis thaliana [Milkowski 2010]
- gene At1g28660, the BnSCE3 homologue is tagged on chromosome I; Arabidopsis thaliana [Milkowski 2010]
- gene At1g28670, the BnSCE3 homologue is tagged on chromosome I; Arabidopsis thaliana [Milkowski 2010]

Names used:
- BnLIP2; Brassica napus [Clauss 2008]
- BnSCE3; Brassica napus [Clauss 2008, Clauss 2011]
- BnSCE3/BnLIP2; Brassica napus [Clauss 2008]
- SCE; Brassica napus, Arabidopsis thaliana [Milkowski 2010]
- sinapine esterase; Brassica napus [Milkowski 2010]
- sinapoylcholine(sinapine) esterase; Brassica napus, Arabidopsis thaliana [Milkowski 2010]

References:
[Nurmann 1979] Nurmann, G.; Strack, D. Sinapine esterase. 1. Characterization of sinapine esterase from cotyledons of Raphanus sativus (1979), Z. Naturforsch. C, 34, 715-720.
[Strack 1980] Strack, D.; Nurmann, G.; Sachs, G. Sinapine esterase. II. Specificity and change of sinapine esterase activity during germination of Raphanus sativus (1980), Z. Naturforsch. C, 35, 963-966.
[Larsen 1988] Larsen, L.M.; Nielsen, T.H.; Pl๖ger, A.; Sorensen, H. Rapid and efficient method for the isolation and characterization of plant aromatic choline esterases (1988), J. Chromatogr., 450, 121-131.
[Clauss 2008] Clauss, K.; Baumert, A.; Nimtz, M.; Milkowski, C.; Strack, D. Role of a GDSL lipase-like protein as sinapine esterase in Brassicaceae (2008), Plant J., 53, 802-813.
[Clauss 2011] Clauss, K.; von Roepenack-Lahaye, E.; Boettcher, C.; Roth, M.R.; Welti, R.; Erban, A.; Kopka, J.; Scheel, D.; Milkowski, C.; Strack, D. Overexpression of sinapine esterase BnSCE3 in oilseed rape seeds triggers global changes in seed metabolism (2011), Plant Physiol., 155, 1127-1145.
[Milkowski 2010] Milkowski, C.; Strack, D. Sinapate esters in brassicaceous plants: biochemistry, molecular biology, evolution and metabolic engineering (2010), Planta, 232, 19-35.